Target: CCT6A
Organism: Homo sapiens
Identifier: P40227
Protein name: T-complex protein 1 subunit zeta

Regulation collected from pathway and interaction resources:
- MAP3K1 (Mitogen-activated protein kinase kinase kinase 1) acts on CCT6A [PhosphoPoint, SPIKE; PMID 14743216, 17145710]
- MAP3K3 (Mitogen-activated protein kinase kinase kinase 3) acts on CCT6A [PhosphoPoint, SPIKE; PMID 14743216, 17145710]
- TBK1 (Serine/threonine-protein kinase TBK1) acts on CCT6A [PhosphoPoint, SPIKE; PMID 14743216, 17145710]
- MYC (Myc proto-oncogene protein) induces transcription of CCT6A [TFactS; PMID 11085504]
- PGR (Progesterone receptor) induces transcription of CCT6A [ExTRI, NTNU.Curated; PMID 23644154]
- Binding partners, no direction known: CCT8 [HINT, IntAct; PMID 30955883, 31253771, 33836586, 35271311, 35449234, 36493755, 37193829, 37852256, 38307855, 30021884, 32814053]

Intercellular roles and location: intracellular